Polymorphisms in MicroRNA Target Sites of TGFB Signaling Pathway Genes and Susceptibility to Allergic Rhinitis
Polymorphisms in MicroRNA Target Sites of TGF-β Signaling Pathway Genes and Susceptibility to Allergic Rhinitis. Ruo-Xi Chen, et al. Int Arch Allergy Immunol. 2021 Feb 17;182(5):399-407. PMC8117390, F1

Predicted binding of miR-4286 to TGFBR1 (a, b) and miR-125b to BMPR1B (c, d). The seed region of the target site is shown in bold letter and every SNP is indicated by an arrow. The MFE of the RNA duplex was analyzed by RNA hybrid. MFE, minimum free energy.

Text mining of the figure suggests these Homo sapiens genes: TGFBR1, BMPR1B, C3
